MNXR187334: pheophorbide a oxygenase

Reaction: Pheophorbide a (MNXM1364549) + 2 H(+) (MNXM1) + 2 Reduced-ferredoxins (MNXM681091) + O2 (MNXM735438) = 2 Oxidized-ferredoxins (MNXM588581) + Red chlorophyll catabolite (MNXM736918)
Mass and charge balanced.
Compounds:
- Pheophorbide a (MNXM1364549; seedM:cpd18004), C35H35N4O5, charge -1, SMILES CC=C1C(C)=C2/C=C3\N=C(C4=C(C(=O)OC)C(=O)C5=C4NC(=C5C)/C=C4\N=C(/C=C/1N2)C(C)=C4CC)[C@@H](CCC(=O)[O-])[C@@H]3C
- H(+) (MNXM1; mnx:PROTON), H, charge 1, SMILES [H+]
- Reduced-ferredoxins (MNXM681091; seedM:cpd28082), Fe2S2*8, charge 5, SMILES [*][*][Fe+2]1([*][*])S[Fe+3]([*][*])([*][*])S1
- O2 (MNXM735438; chebi:15379), O2, charge 0, SMILES O=O
- Oxidized-ferredoxins (MNXM588581; seedM:cpd27757), Fe2S2*8, charge 6, SMILES [*][*][Fe+3]1([*][*])S[Fe+3]([*][*])([*][*])S1
- Red chlorophyll catabolite (MNXM736918; seedM:cpd18005), C35H37N4O7, charge -1, SMILES C=CC1=C(C)C(/C=C2\[NH+]=C(C3=C4[N-]/C(=C\C5=C(CC)C(C)=C(C=O)N5)C(C)=C4C(O)=C3C(=O)OC)[C@@H](CCC(=O)[O-])[C@@H]2C)NC1=O
EC numbers: 1.14.15.17 (pheophorbide a oxygenase)

The same reaction in each source database:
- ModelSEED rxn47222: O2 + 3 H+ + Pheophorbide a + 2 Reduced-ferredoxins = Red chlorophyll catabolite + 2 Oxidized-ferredoxins
